Testololactone (cpd02850) in ModelSEED biochemistry

formula C19H26O3, charge 0, mass 302.0; SMILES C[C@]12CCC(=O)C=C1CC[C@@H]1[C@@H]2CC[C@]2(C)OC(=O)CC[C@@H]12; InChIKey CNIXJDVUMXTEKX-DZBHQSCQSA-N

Synonyms: (4aS,4bR,10aR,10bS,12aS)-10a,12a-dimethyl-3,4,4a,5,6,9,10,10a,10b,11,12,12a-dodecahydro-2H-naphtho[2,1-f]chromene-2,8(4bH)-dione; 17a-oxa-D-homoandrost-4-ene-3,17-dione; 17alpha-oxo-D-homoandrost-4-ene-3,17-dione; 3-Oxo-13,17-secoandrost-4-ene-17,13alpha-lactone; 3-oxo-13,17-secoandrost-4-ene-17,13alpha-lactone; 3-oxo-13,17-secoandrost-4-eno-17,13-alpha-lactone; 3-oxo-13,17-secoandrost-4-eno-17,13alpha-lactone; D-homo-17a-oxaandrost-4-ene-3,17-dione

KEGG C04676; MetaCyc TESTOLOLACTONE; ChEBI 18084

Formed in:
- O2 + Androstenedione + AH2 <=> H2O + Testololactone + A (rxn06052, EC 1.14.99.12)
- NADPH + O2 + H+ + Androstenedione => H2O + NADP + Testololactone (rxn11739, EC 1.14.13.54)
- O2 + Androstenedione + Donor-H2 <=> H2O + Testololactone + Acceptor (rxn17129, EC 1.14.99.12)
- O2 + 2 H+ + Androstenedione + Donor-H2 <=> H2O + Testololactone + Sulfur-Acceptors (rxn49497)
Consumed in:
- H2O + Testololactone <=> H+ + Testolate (rxn02603, EC 3.1.1.37)